Text mining of the figure suggests these Homo sapiens genes: SLC7A11, CD44, SLC3A2, SLC1A5, GLS, SLC7A5, SLC1A4

Caption: GSH synthesis and transport of precursor amino acids: (a) γ-Glutamyl cycle of GSH synthesis. γ-Glutamyl transferase (GGT) is localized on the outer side of the cytoplasmic membrane and facilitates the transfer of the γ-glutamyl residue to the neutral amino acid, enabling its transport into the cell. The dipeptide cysteinylglycine, formed as a result of GGT’s action, is cleaved by dipeptidase into cysteine and glycine, which become the substrates for γ-glutamylcysteine ligase (γGCL) and glutathione synthetase (GS). γ-Glutamylcyclotransferase breaks the bond between the γ-glutamyl residue and the amino acid with the formation of a free amino acid and 5-oxoproline, which is decyclized by oxoprolinase with the formation of glutamic acid, the substrate for γGCL. Cysteine and glutamate synthesize γ-glutamylcysteine (GGC) via γGCL, and glycine is added to its C-terminus by GS to form GSH. (b) Transport of GSH precursor amino acids. Cysteine is a rate-limiting precursor of GSH synthesis and is mainly obtained through cystine uptake via a cystine/glutamate exchange transporter, system xc- (SLC7A11), which is overexpressed in many human cancers. Cysteine also may be generated partially de novo via the transsulfuration pathway or carried by other non-specific amino acid transporters, including SLC1A4 and SLC1A5 (alanine–serine–cysteine transporters, ASCT1/2), and the excitatory amino acid transporter SLC1A1 (EAAT3), which simultaneously acts as a high-affinity, sodium-dependent glutamate carrier. Glutamine enters the cells through several amino acid transporters, including SLC1A5 (ASCT2), which is highly overexpressed in cancer cells. Glutaminase (GSL) produces glutamate from glutamine. GSH, as a cosubstrate of key GSH-related enzymes (GPxs and GSTs), takes part in the detoxification of organic (POOH) or lipid (PEOOH) hydroperoxides into corresponding alcohols and electrophiles into GSH conjugates. GR catalyzes the NADPH-driven reduction of oxidized glutathione (GSSG) to GSH
Paper: Glutathione-Dependent Pathways in Cancer Cells. Elena Kalinina, et al. Int J Mol Sci. 2024 Aug;25(15). PMC11312684, F1
Pathway figure: GSH synthesis and transport of precursor amino acids: (a) Gamma-Glutamyl cycle of GSH synthesis
